MNXR101282: reaction in the MetaNetX namespace

Reaction: 2 D-mannose + Fnm2masn = Fnm4masn + H2O
Not balanced or not checked.
Compounds:
- D-mannose (MNXM1364107; chebi:4208), C6H12O6, charge 0, SMILES OC[C@H]1OC(O)[C@@H](O)[C@@H](O)[C@@H]1O
- Fnm2masn (MNXM163811; biggM:fnm2masn)
- Fnm4masn (MNXM164774; biggM:fnm4masn)
- H2O (WATER; mnx:WATER), H2O, charge 0, SMILES [H]O[H]

The same reaction in each source database:
- BiGG M1316M2g: 2 D-Mannose + Fnm2masn[g] = H2O H2O + Fnm4masn[g]
